MNXR169590: reaction in the MetaNetX namespace

Reaction: AH2 + 7-chloro-L-tryptophan + O2 = monodechloroaminopyrrolnitrin + CO2 + A + 2 H2O
Not balanced or not checked.
Compounds:
- AH2 (MNXM1105763; chebi:17499), H4*, charge 0, SMILES [H][*]([H])([H])[H]
- 7-chloro-L-tryptophan (MNXM2206; chebi:58713), C11H11ClN2O2, charge 0, SMILES [NH3+][C@@H](CC1=CNC2=C1C=CC=C2Cl)C(=O)[O-]
- O2 (MNXM735438; chebi:15379), O2, charge 0, SMILES O=O
- monodechloroaminopyrrolnitrin (MNXM12280; chebi:85785), C10H9ClN2, charge 0, SMILES NC1=C(C2=CNC=C2)C=CC=C1Cl
- CO2 (MNXM13; chebi:16526), CO2, charge 0, SMILES O=C=O
- A (MNXM35; chebi:13193), H4*, charge 0, SMILES [H][*]([H])([H])[H]
- H2O (WATER; mnx:WATER), H2O, charge 0, SMILES [H]O[H]

The same reaction in each source database:
- Rhea 50952: 7-chloro-L-tryptophan + AH2 + O2 = monodechloroaminopyrrolnitrin + A + CO2 + 2 H2O
